EC 1.11.1.6: catalase

Reaction catalysed:
- 2 H2O2 = O2 + 2 H2O
Comments:
- A manganese protein containing Mn(III) in the resting state, which also belongs here, is often called pseudocatalase.
- The enzymes from some organisms, such as Penicillium simplicissimum, can also act as a peroxidase (EC 1.11.1.7) for which several organic substances, especially ethanol, can act as a hydrogen donor.
- Enzymes that exhibit both catalase and peroxidase activity belong under EC 1.11.1.21.
Class: Oxidoreductases (EC 1.-.-.-) > Acting on a peroxide as acceptor (EC 1.11.-.-) > Peroxidases (EC 1.11.1.-)
Rhea reactions: 2 H2O2 = O2 + 2 H2O (RHEA:20309)
Cofactors recorded on its proteins: heme (144), NADP(+) (12), Ca(2+) (4), Mn(2+) (4), NADPH (2)
Pathways recorded on its proteins:
- Pigment biosynthesis; violacein biosynthesis (1)

Swiss-Prot proteins (150 in 115 organisms):
- Ajellomyces capsulatus (Darling's disease fungus) (Histoplasma capsulatum): CATB (Q9Y7C2)
- Aliivibrio fischeri (strain ATCC 700601 / ES114) (Vibrio fischeri): katA (O68146)
- Alkalihalophilus pseudofirmus (strain ATCC BAA-2126 / JCM 17055 / OF4) (Bacillus pseudofirmus): katE (P30266)
- Arabidopsis thaliana (Mouse-ear cress): CAT1 (Q96528), CAT2 (P25819), CAT3 (Q42547)
- Ascaris suum (Pig roundworm) (Ascaris lumbricoides): CAT (P90682)
- Aspergillus fumigatus (strain ATCC MYA-4609 / CBS 101355 / FGSC A1100 / Af293) (Neosartorya fumigata): catA (P78574), catB (Q92405)
- Aspergillus nidulans (strain FGSC A4 / ATCC 38163 / CBS 112.46 / NRRL 194 / M139) (Emericella nidulans): catA (P55305), catB (P78619)
- Aspergillus niger: catR (P55303)
- Aspergillus oryzae (strain ATCC 42149 / RIB 40) (Yellow koji mold): catB (Q877A8)
- Avicennia marina (Grey mangrove) (Sceura marina): Q9AXH0
- Bacillus subtilis: CatBsu (A0A7R7ZDZ6)
- Bacillus subtilis (strain 168): katA (P26901), katE (P42234), katX (P94377), ydbD (P80878)
- Bacteroides fragilis (strain YCH46): katA (P45737)
- Blumeria hordei (Barley powdery mildew) (Blumeria graminis f. sp. hordei): CAT1 (Q8X1P0)
- Bordetella bronchiseptica (strain ATCC BAA-588 / NCTC 13252 / RB50) (Alcaligenes bronchisepticus): katA (P0A324)
- Bordetella parapertussis (strain 12822 / ATCC BAA-587 / NCTC 13253): katA (P0A325)
- Bordetella pertussis (strain Tohama I / ATCC BAA-589 / NCTC 13251): katA (P0A323)
- Bos taurus (Bovine): CAT (P00432)
- Botrytis cinerea (Noble rot fungus) (Botryotinia fuckeliana): catA (P55304)
- Brucella abortus biovar 1 (strain 9-941): katA (P0A327)
- Brucella melitensis biotype 1 (strain ATCC 23456 / CCUG 17765 / NCTC 10094 / 16M): katA (P0A326)
- Brucella suis biovar 1 (strain 1330): katA (Q8FWU0)
- Caenorhabditis elegans: ctl-2 (Q27487), ctl-1 (O61235)
- Callithrix jacchus (White-tufted-ear marmoset) (Simia Jacchus): CAT (Q2I6W4)
- Campylobacter jejuni subsp. jejuni serotype O:2 (strain ATCC 700819 / NCTC 11168): katA (Q59296)
- Candida albicans (strain SC5314 / ATCC MYA-2876) (Yeast): CAT1 (O13289)
- Candida boidinii (Yeast): CTA1 (Q96VB8)
- Candida tropicalis (Yeast): POX9 (P07820)
- Canis lupus familiaris (Dog) (Canis familiaris): CAT (O97492)
- Capsicum annuum (Capsicum pepper): CAT (Q9M5L6)
- Cavia porcellus (Guinea pig): CAT (Q64405)
- Chromobacterium violaceum (strain ATCC 12472 / DSM 30191 / JCM 1249 / CCUG 213 / NBRC 12614 / NCIMB 9131 / NCTC 9757 / MK): vioB (Q9S3V0)
- Clostridium acetobutylicum (strain ATCC 824 / DSM 792 / JCM 1419 / IAM 19013 / LMG 5710 / NBRC 13948 / NRRL B-527 / VKM B-1787 / 2291 / W): CA_C2800 (Q97FE0)
- Comamonas terrigena: P83657
- Cucurbita pepo (Vegetable marrow) (Summer squash): CAT1 (P48350), CAT2 (P48351), CAT3 (P48352)
- Danio rerio (Zebrafish) (Brachydanio rerio): cat (Q9PT92)
- Deinococcus radiodurans (strain ATCC 13939 / DSM 20539 / JCM 16871 / CCUG 27074 / LMG 4051 / NBRC 15346 / NCIMB 9279 / VKM B-1422 / R1): katA (Q59337)
- Dictyostelium discoideum (Social amoeba): catA (O77229), catB (Q55DH8)
- Drosophila melanogaster (Fruit fly): Cat (P17336)
- Escherichia coli (strain K12): katE (P21179)
- Glandirana rugosa (Japanese wrinkled frog) (Rana rugosa): cat (Q9PWF7)
- Glycine max (Soybean) (Glycine hispida): CAT1 (P29756), CAT3 (O48560), CAT4 (O48561)
- Gossypium hirsutum (Upland cotton) (Gossypium mexicanum): CAT1 (P17598), CAT2 (P30567)
- Haemophilus influenzae (strain ATCC 51907 / DSM 11121 / KW20 / Rd): katA (P44390)
- Helianthus annuus (Common sunflower): P45739
- Helicobacter pylori (strain ATCC 700392 / 26695) (Campylobacter pylori): katA (P77872)
- Helicobacter pylori (strain J99 / ATCC 700824) (Campylobacter pylori J99): katA (Q9ZKX5)
- Homo sapiens (Human): CAT (P04040)
- Hordeum vulgare (Barley): CAT1 (P55307), CAT2 (P55308)
- Ipomoea batatas (Sweet potato) (Convolvulus batatas): P07145
- Lactiplantibacillus plantarum (Lactobacillus plantarum): P60355
- Latilactobacillus sakei (Lactobacillus sakei): katA (P30265)
- Lentzea aerocolonigenes (Lechevalieria aerocolonigenes) (Saccharothrix aerocolonigenes): rebD (Q8KHV6)
- Listeria innocua serovar 6a (strain ATCC BAA-680 / CLIP 11262): kat (Q926X0)
- Listeria monocytogenes serovar 1/2a (strain ATCC BAA-679 / EGD-e): kat (Q8Y3P9)
- Listeria seeligeri: kat (P24168)
- Methanosarcina barkeri (strain Fusaro / DSM 804): kat (O93662)
- Micrococcus luteus (Micrococcus lysodeikticus): katA (P29422)
- Mus musculus (Mouse): Cat (P24270)
- Mycobacterium avium: katE (P50979)
- Neisseria gonorrhoeae: katA (Q59602)
- Nesocodon mauritianus (Blue Mauritius bellflower) (Wahlenbergia mauritiana): NEC2 (P0DO51)
- Neurospora crassa (strain ATCC 24698 / 74-OR23-1A / CBS 708.71 / DSM 1257 / FGSC 987): cat-1 (Q9C168), cat-3 (Q9C169)
- Nicotiana plumbaginifolia (Leadwort-leaved tobacco) (Tex-Mex tobacco): CAT1 (P49315), CAT2 (P49316), CAT3 (P49317)
- Nicotiana tabacum (Common tobacco): CAT-1 (P49319)
- Nitratidesulfovibrio vulgaris (strain DSM 19637 / Miyazaki F) (Desulfovibrio vulgaris): katA (Q9ZN99)
- Onchocerca volvulus endobacterium: cat (Q27710)
- Oryza sativa subsp. indica (Rice): P0C549, CATB (A2YH64), OsI_09857 (B8AME2)
- Oryza sativa subsp. japonica (Rice): CATA (Q0E4K1), CATB (Q0D9C4), CATC (Q10S82)
- Penicillium janthinellum (Penicillium vitale): P81138, P11934
- Pichia angusta (Yeast) (Hansenula polymorpha): PXP9 (P30263)
- Pisum sativum (Garden pea) (Lathyrus oleraceus): P25890
- Pongo abelii (Sumatran orangutan) (Pongo pygmaeus abelii): CAT (Q5RF10)
- Proteus mirabilis: katA (P42321)
- Pseudomonas aeruginosa (strain ATCC 15692 / DSM 22644 / CIP 104116 / JCM 14847 / LMG 12228 / 1C / PRS 101 / PAO1): katA (O52762), katB (Q59635), katE (Q9I1W8)
- Pseudomonas putida (Arthrobacter siderocapsulatus): katA (Q59714), katE (P95539)
- Pseudomonas syringae pv. syringae: katB (P46206)
- Rattus norvegicus (Rat): Cat (P04762)
- Rhizobium meliloti (strain 1021) (Ensifer meliloti) (Sinorhizobium meliloti): katA (P95631), katE (Q9X576)
- Ricinus communis (Castor bean): CAT1 (Q01297), CAT2 (P49318)
- Saccharomyces cerevisiae (strain ATCC 204508 / S288c) (Baker's yeast): CTA1 (P15202), CTT1 (P06115)
- Saccharomyces cerevisiae (strain YJM789) (Baker's yeast): CTT1 (A6ZV70)
- Schizosaccharomyces pombe (strain 972 / ATCC 24843) (Fission yeast): cta1 (P55306)
- Secale cereale (Rye): P55310
- Solanum lycopersicum (Tomato) (Lycopersicon esculentum): CAT1 (P30264), CAT2 (Q9XHH3)
- Solanum melongena (Eggplant) (Aubergine): P55311
- Solanum tuberosum (Potato): CAT1 (P49284), CAT2 (P55312)
- Soldanella alpina (Alpine snowbell): O24339
- Staphylococcus aureus: katA (Q9L4S1)
- Staphylococcus aureus (strain COL): katA (Q5HG86)
- Staphylococcus aureus (strain MRSA252): katA (Q6GH72)
- Staphylococcus aureus (strain MSSA476): katA (Q6G9M4)
- Staphylococcus aureus (strain MW2): katA (Q8NWV5)
- Staphylococcus aureus (strain Mu50 / ATCC 700699): katA (Q99UE2)
- Staphylococcus aureus (strain N315): katA (Q7A5T2)
- Staphylococcus aureus (strain NCTC 8325 / PS 47): katA (Q2FYU7)
- Staphylococcus aureus (strain USA300): katA (Q2FH99)
- Staphylococcus aureus (strain bovine RF122 / ET3-1): katA (Q2YXT2)
- Staphylococcus epidermidis: katA (Q2PUJ9)
- Staphylococcus epidermidis (strain ATCC 12228 / FDA PCI 1200): katA (Q8CPD0)
- Staphylococcus epidermidis (strain ATCC 35984 / DSM 28319 / BCRC 17069 / CCUG 31568 / BM 3577 / RP62A): katA (Q5HPK8)
- Staphylococcus haemolyticus (strain JCSC1435): katA (Q4L643)
- Staphylococcus saprophyticus subsp. saprophyticus (strain ATCC 15305 / DSM 20229 / NCIMB 8711 / NCTC 7292 / S-41): katA (Q49XC1)
- Staphylococcus warneri: katA (Q9KW19)
- Staphylococcus xylosus: katA (Q9EV50), katB (Q66V81)
- Streptomyces coelicolor (strain ATCC BAA-471 / A3(2) / M145): katA (Q9Z598)
- Sus scrofa (Pig): CAT (O62839)
- Toxoplasma gondii: Q9XZD5
- Triticum aestivum (Wheat): CAT1 (Q43206), CATA (P55313)
- Vibrio cholerae serotype O1 (strain ATCC 39315 / El Tor Inaba N16961): VC_1585 (Q9KRQ1)
- Vibrio parahaemolyticus serotype O3:K6 (strain RIMD 2210633): VPA0305 (Q87JE8)
- Vibrio vulnificus (strain CMCP6): VV2_1473 (Q8D452)
- Vibrio vulnificus (strain YJ016): VVA0294 (Q7MFM6)
- Vigna radiata var. radiata (Mung bean) (Phaseolus aureus): P32290
- Zea mays (Maize): CAT1 (P18122), CAT2 (P12365), CAT3 (P18123)
